Drug: Soybean oil (JP18/USP)
KEGG drug D04962
Also called: Intrafat (TN); Intralipid (TN)

## Properties
* Source: Glycine max
* Component: Genistein, Daidzin, Linoleate, Oleic acid, Palmitic acid, Octadecatrienoic acid, Stearic acid

## Efficacy
* Supplement (nutrient), Pharmaceutic aid (ointment base)

## Classification
* Therapeutic category of drugs in Japan > 3  Agents affecting metabolism > 32  Nutrients, tonics > 329  Miscellaneous > 3299  Others
* Therapeutic category of drugs in Japan > 7  Agents not mainly for therapeutic purpose > 71  Dispensing medicines > 712  Ointment bases > 7121  Oil bases
* Crude drugs > Dicot plants: rosids > Fabaceae (pea family)
* Drugs listed in the Japanese Pharmacopoeia > Crude drugs

## Comment
* Glycine max Merrill (Leguminosae) seed fatty oil
* Therapeutic category: 3299 7121
* Product: D04962<JP/US>
* Product (mixture): D04798<JP> D05287<JP>

## Cross-references
* CAS: 8001-22-7
* PubChem: 17398236
